METTL25 (Homo sapiens): relations recorded in Comparative Toxicogenomics Database

METTL25 is affected by 17beta-estradiol [PMID 31614463]; 5-aza-2'-deoxycytidine [PMID 23300844]; N(alpha)-methyl-L-tryptophan [PMID 31054353]; aflatoxin B1 [PMID 22100608, 27153756]; aflatoxin M1 [PMID 30928695]; aristolochic acid A [PMID 33212167]; bisphenol A [PMID 31601247]; cadmium dichloride [PMID 21457566]; caffeine [PMID 35688186]; cisplatin [PMID 23300844]; cyclosporin A [PMID 25562108]; methylmercury chloride [PMID 28001369]; temozolomide [PMID 31758290]; valproic acid [PMID 23179753, 25979313, 29154799].